A biochemical reaction

## Equation
6-Oxocineole + Oxygen + NADPH + H+ <=> 1,6,6-Trimethyl-2,7-dioxabicyclo[3.2.2]nonan-3-one + NADP+ + H2O

## Compounds
H2O (C00001, H2O)
NADPH (C00005, C21H30N7O17P3)
NADP+ (C00006, C21H29N7O17P3)
Oxygen (C00007, O2)
H+ (C00080, H)
6-Oxocineole (C00848, C10H16O2)
1,6,6-Trimethyl-2,7-dioxabicyclo[3.2.2]nonan-3-one (C04718, C10H16O3)

## Substrate-product pairs
NADPH / NADP+ (RC00001)
6-Oxocineole / 1,6,6-Trimethyl-2,7-dioxabicyclo[3.2.2]nonan-3-one (RC00827)

## Pathways
Monoterpenoid biosynthesis (map00902)
Biosynthesis of secondary metabolites (map01110)

The reaction described above: 6-oxocineole,NADPH:oxygen oxidoreductase
KEGG reaction R02995

## Enzymes
6-oxocineole dehydrogenase (EC 1.14.13.51)

## Cross-references
RHEA: 24327
